DOCK1: innate immunity interactions
Curated in InnateDB. Organism: Homo sapiens.

- Complex of 3 interactors (physical association). coimmunoprecipitation, kidney cell line, PMID 15673687